Caption: Proposed pathway for the complete utilization of carbaryl as the carbon and nitrogen source in Pseudomonas sp. strain C5pp. The genes are depicted in italics. The measured specific activity (nmol·min−1·mg−1) for various enzymes is shown in the box. An asterisk indicates that the relative expression of genes was monitored from carbaryl-grown Pseudomonas sp. strain C5pp cells. Dashed and dotted lines represent the possible routes for methylamine oxidation and formaldehyde detoxification in Pseudomonas sp. strain C5pp.
Paper: Carbaryl as a Carbon and Nitrogen Source: an Inducible Methylamine Metabolic Pathway at the Biochemical and Molecular Levels in Pseudomonas sp. Strain C5pp. Kamini, et al. Appl Environ Microbiol. 2018 Dec 15;84(24):e01866-18. PMC6275335, FIG 7
Pathway figure: Proposed pathway for the complete utilization of carbaryl as the carbon and nitrogen source in Pseudomonas sp
